Preimplantation development pathway
Preimplantation development regulatory pathway construction through a text-mining approach. Elisa Donnard, et al. BMC Genomics. 2011;12(Suppl 4):S3-S3. PMC3287586, F2

Preimplantation development pathway. The figure shows a pathway representation of the genes involved in the regulation of the preimplantation development and interactions between them. Some functions are also detailed in the grey rectangles. In the upper part of the figure are located genes involved in the early stages of development (until blastocyst formation) below these, the left part corresponds to the regulations that occur in the inner cell mass, the portion of cells that remains undifferentiated during a longer period of time, part of these cells will give rise to the primitive endoderm and the genes that regulate this process are shown in the bottom left. In the right are the genes involved in the development of the outer cells of the blastocyst, which differentiate to form the trophectoderm. The interactions are described in the text. KEGG Markup Language was used for pathway representation. The developmental stages figures were adapted from Yamanaka et al. 2006 []. The pathway genes are represented according to their ancestry based on the determination of their Last Common Ancestor. Genes considered recent are shown in green while genes of more ancient origin are shown in lilac. Genes that present an ortholog in D. melanogaster are marked (*). This will be further adressed in the text section “Pathway Ancestry”. DPPA1 and hRSCP are shown in grey due to the fact that the lack of corresponding SwissProt annotated gene product to be used as seed prevented their use in this analysis.

Candidate Drosophila melanogaster genes, from OCR of the figure and alias matching: Myc, aPKC, mas, te, Nle, CtBP, mt:CoII, Arp3, Wnt6
Candidate Homo sapiens genes, from OCR of the figure and alias matching: DNMT1, CTNNB1, CDH1, GJB3, MYC, PARD3, BMP4, ID2, SAP18, HAND1, DPP3, SMAD1, AFP, LAMB3, FGF4, LIF, LIFR, ESRRB, STAT3, GATA2, SOX2, NANOG, KLF4, RPS14, TEAD4, GCM1, TLE2, TCF3, FOXD3, THY1, LEFTY1, EOMES, KRT18, LEFTY2, MT-CO2, PSG2, CDX2, SNAI1, CER1, GATA4, DSC2, FGF3, DAB2, SOX17
Candidate Mus musculus genes, from OCR of the figure and alias matching: Dnmt1, Ctnnb1, Cdh1, Gjb3, Myc, Pard3, Bmp4, Id2, te, Sap18, Hand1, Dpp3, Smad1, Afp, Lamb3, Fgf4, Dob1, Lif, Esrrb, Stat3, Gata2, Sox2, Nanog, Klf4, Rps14, Tead4, Gcm1, Tle2, Tcf3, Foxd3, Thy1, Lefty1, Eomes, Krt18, Lefty2, mt-Co2, Cdx2, Wnt6, Snai1, Cer1, Gata4, Dsc2, Fgf3, Dab2, Sox17, Wnt9a
